Nitrate reductase molybdenum cofactor assembly chaperone NarJ (narJ, PA3873); also called Redox enzyme maturation protein NarJ

Organism: Pseudomonas aeruginosa PAO1
Location: Cytoplasm
General function: Involved in unfolded protein binding
Specific function: Chaperone required for proper molybdenum cofactor insertion and final assembly of the membrane-bound respiratory nitrate reductase 1. Required for the insertion of the molybdenum into the apo-NarG subunit, maybe by keeping NarG in an appropriate competent-open conformation for the molybdenum cofactor insertion to occur. NarJ maintains the apoNarGH complex in a soluble state. Upon insertion of the molybdenum cofactor, NarJ seems to dissociate from the activated soluble NarGH complex, before its association with the NarI subunit on the membrane

Reactions:
Nitrite + Acceptor + Water <=> Nitrate + Reduced acceptor
2 Ferricytochrome c + Nitrite + Water <=> Nitrate + 2 Ferrocytochrome c + 2 Hydrogen ion
Nitrate + cytochrome c nitrite reductase <=> Nitrite + cytochrome c nitrite reductase + Water
Nitrate + 2 Hydrogen ion + "a menaquinol" => Nitrite + Water + "a menaquinone"
Menaquinones + Hydrogen ion => Menaquinols
PAMDB000468 => PAMDB000465
Nitrate + Ubiquinols => Nitrite + Water + Ubiquinones
Nitrate + Hydrogen ion + Menaquinols => Nitrite + Water + Menaquinones + Hydrogen ion

Metabolites:
Ferricytochrome c; Ferrocytochrome c; Hydrogen ion; Menaquinol 8; Nitrate; Nitrite; Selenate; Selenite; Ubiquinol-8; Ubiquinone-8; Water

Gene Ontology:
Function: binding; protein binding; unfolded protein binding
Process: cellular component assembly; cellular component organization; cellular component organization or biogenesis; cellular protein complex assembly; chaperone-mediated protein complex assembly; macromolecular complex assembly; protein complex assembly